Curated chemical-gene interactions, Comparative Toxicogenomics Database
Organism: organism not stated

Interactions in context:
- the compound binds to and results in increased activity of HTR1B protein (PMID 12028324)

Compound: frovatriptan (MeSH C108128)
